Pathway figure: Plants have two pathways for SA production, the isochorismate (IC) pathway and the phenylalanine ammonia-lyase (PAL) pathway
Paper: How does the multifaceted plant hormone salicylic acid combat disease in plants and are similar mechanisms utilized in humans?. D’Maris Amick Dempsey, et al. BMC Biol. 2017;15:23. PMC5364617, F1

Caption: Plants have two pathways for SA production, the isochorismate (IC) pathway and the phenylalanine ammonia-lyase (PAL) pathway. Enzymes involved in SA biosynthesis are abbreviated as follows: AAO aldehyde oxidase, BA2H benzoic acid 2-hydroxylase, CM chorismate mutase, ICS isochorismate synthase, IPL isochorismate pyruvate lyase, and PAL phenylalanine ammonia-lyase. Question marks indicate that the enzyme responsible for the indicated conversion has not yet been definitively identified
